Organism: Coprothermobacter proteolyticus (strain ATCC 35245 / DSM 5265 / OCM 4 / BT)

Sub-pathway: dUMP from dCTP
Step 1 of 1: dCTP deaminase, dUMP-forming, gene dcd (COPRO5265_0757), UniProt B5Y8K7, EC 3.5.4.30
  dCTP + 2 H2O = dUMP + NH4(+) + diphosphate [RHEA:19205]
  Evidence for the pathway: by sequence model

Pathway: dUMP biosynthesis (pyrimidine metabolism) in Coprothermobacter proteolyticus (strain ATCC 35245 / DSM 5265 / OCM 4 / BT).
